Melatonin: A Neurotrophic Factor?
Melatonin: A Neurotrophic Factor?. Armida Miranda-Riestra, et al. Molecules. 2022 Nov;27(22):7742. PMC9698771, F2

Melatonin biosynthetic pathway. Melatonin biosynthesis in the pineal gland starts from tryptophan and involves four sequential enzymatic steps to render 5-hydroxytryptophan, N-acetylserotonin, 5-hydroxytryptamine (serotonin), and N-acetyltryptamine (melatonin). Figure created with Biorender.com software.
